Testolate
KEGG compound C01618

Properties:
- Formula: C19H28O4
- Exact mass: 320.1988
- Mol weight: 320.42

Reactions:
- Testololactone + H2O <=> Testolate (R03641, EC 3.1.1.37)

Classification:
- Lipids > ST  Sterol lipids > ST02 Steroids > ST0202 C19 steroids (androgens) and derivatives

Cross-references:
- PubChem: 4770
- ChEBI: 17525
- LIPIDMAPS: LMST02020081
- NIKKAJI: J2.733.872K
